MNXR202447: reaction in the MetaNetX namespace

Reaction: 3 PMF [side 1] + N-acetyl-D-muramoyl-L-alanyl-D-isoglutamine [side 1] = 3 PMF [side 2] + N-acetyl-D-muramoyl-L-alanyl-D-isoglutamine [side 2]
Mass and charge balanced. Transport between compartments.

The same reaction in each source database:
- Rhea 76375: N-acetyl-D-muramoyl-L-alanyl-D-isoglutamine(out) + 3 H(+)(out) = N-acetyl-D-muramoyl-L-alanyl-D-isoglutamine(in) + 3 H(+)(in)
